Regulon: NikR regulon
Organism: Rhodopseudomonas palustris CGA009
Source: RegPrecise 3
Regulator type: Transcription factor
Regulation mode: repressor
Size: 2 genes in 2 operons
Method: comparative genomics reconstruction; positions are relative to the first gene's start codon
Biological process: Nickel homeostasis
Effector: Nickel ion, (Ni2+)
Regulator family: NikR
Regulator locus tag: RPA4756
Regulog: NikR - Rhizobiales

Regulated operons:
- omp_Ni. Site: GTATGAA-(14)-GTCATAC at -89 (score 7.7). Genes: omp_Ni (RPA4757): Predicted outer membrane nickel transporter, TonB-dependent family.
- nikR. Site: GTATGAC-(14)-TTCATAC at -59 (score 7.7). Genes: nikR (RPA4756): Nickel responsive regulator NikR, CopG family.
